Pathway figure: AhR signaling pathway
Paper: A Critical Review of Kaempferol in Intestinal Health and Diseases. Jun Chen, et al. Antioxidants (Basel). 2023 Aug;12(8). PMC10451660, F3
Automatic matches of the figure's words to Homo sapiens gene names (unchecked): SRC, AHR, ARNT, AHRR, CYP1B1

Caption: AhR signaling pathway. Abbreviations: AhR, aryl hydrocarbon receptor; AhRE, aryl hydrocarbon receptor responsive elements; Ahrr, AhR repressor; AIP, AhR-interacting protein; ARNT, aryl hydrocarbon receptor nuclear translocator; Cyp1a1, cytochrome P450 family 1 subfamily A member 1; Cyp1b1; cytochrome P450 family 1 subfamily B member 1; HSP90, heat shock protein 90; Ido1, indoleamine 2,3-dioxygenase 1; P23, co­chaperone P23; SRC, SRC protein kinase; Tdo, tryptophan 2,3-dioxygenase
